CHP2: innate immunity interactions
Curated in InnateDB. Organism: Homo sapiens.

- CHP2 physically interacts with SLC9A1 (physical interaction). biophysical, PMID 16710297; pull down, PMID 12576672; x-ray crystallography, PMID 16710297